Pathway figure: F igure  7.—
Paper: Convergent, RIC-8-Dependent Gα Signaling Pathways in the Caenorhabditis elegans Synaptic Signaling Network. Nicole K. Reynolds, et al. Genetics. 2005 Feb;169(2):651-670. PMC1449085, F igure  7.—
Candidate Caenorhabditis elegans genes, from OCR of the figure and alias matching: goa-1, egl-10, gpb-2, dgk-1, unc-43, unc-13, egl-8, eat-16, egl-30, ric-8, acy-1, gsa-1, kin-1, kin-2

Caption: Molecular circuit model of the synaptic signaling network. Solid lines indicate that direct interactions are known or likely, while dashed lines and/or large gaps between line endpoints and downstream effectors indicate poorly understood interactions or missing components. Proteins that promote locomotion or neurotransmitter release are green, while proteins that inhibit locomotion or neurotransmitter release are red. The core pathway of the network is the EGL-30 (Gαq) synaptic vesicle priming pathway described in . The network also includes another G protein, GOA-1 (Gαo), that negatively regulates the EGL-30 (Gαq) pathway by one or more unknown mechanisms, a DAG kinase that antagonizes the EGL-30 pathway, and two RGS proteins that negatively regulate each G protein. Results presented in the current study suggest that the neuronal Gαq and Gαs pathways converge downstream of DAG production, possibly at or near the synaptic vesicle priming mechanism. Even though the neuronal Gαspathway is functionally distinct from the Gαqpathway and appears to not be required for synaptic vesicle priming, it is largely dependent on the Gαq synaptic vesicle priming pathway to exert its effects in producing locomotion. Further linking the Gαq and Gαs pathways, the Gα guanine nucleotide exchange factor RIC-8 (synembryn) appears essential to maintain both pathways in a functional state (this study) and could, we hypothesize, possibly function to maintain extended coactivation of the Gαq and Gαs pathways at optimal synapses for locomotion. Other studies, in addition to this study, have contributed to this model (; ; ; ; ; ; ; , ; ; , ; ; ; ; ; ; ).
